Reaction: O2 + 3-(4-Hydroxyphenyl)pyruvate <-> CO2 + Homogentisate (SABIO-RK)

Arabidopsis thaliana: 4-hydroxyphenylpyruvate dioxygenase (EC 1.13.11.27), HPD (P93836). Source: Structural basis for herbicidal inhibitor selectivity revealed by comparison of crystal structures of plant and mammalian 4-hydroxyphenylpyruvate dioxygenases (PMID 15301540).
  - O2 + 3-(4-Hydroxyphenyl)pyruvate => Homogentisate + CO2; recombinant; pH 7.3, 22 °C; Km(3-(4-Hydroxyphenyl)pyruvate) 1.1e-05 M, concentration(3-(4-Hydroxyphenyl)pyruvate) 0 to 0.0002 M
  - O2 + 3-(4-Hydroxyphenyl)pyruvate => CO2 + Homogentisate; inhibited by DAS869; cofactor Fe2+, L-Ascorbate
  - 3-(4-Hydroxyphenyl)pyruvate + O2 => Homogentisate + CO2; inhibited by DAS645; cofactor Fe2+, L-Ascorbate
Daucus carota: 4-hydroxyphenylpyruvate dioxygenase (EC 1.13.11.27).
  - 3-(4-Hydroxyphenyl)pyruvate + O2 => Homogentisate + CO2; rate law Michaelis-Menten; recombinant; pH 6, 30 °C; Km(3-(4-Hydroxyphenyl)pyruvate) 7.5e-06 ± 2.5e-06 M, concentration(3-(4-Hydroxyphenyl)pyruvate) 4e-06 to 0.0002 M, concentration(unknown compound) 3.84e-07 M, Vmax 3.333e-05 ± 5e-06 mol s^-1 g^-1
Echinochloa crus-galli: 4-hydroxyphenylpyruvate dioxygenase (EC 1.13.11.27). Source: Inhibition of Barnyardgrass 4-Hydroxyphenylpyruvate Dioxygenase by Sulcotrione (PMID 12232420).
  - 3-(4-Hydroxyphenyl)pyruvate + O2 => CO2 + Homogentisate; tissue leaf; inhibited by Sulcotrione; rate law Competitive inhibition; pH 7.3, 30 °C; Km(3-(4-Hydroxyphenyl)pyruvate) 4.3e-06 M, IC50(Sulcotrione) 1.44e-08 to 1.01e-07 M, concentration(3-(4-Hydroxyphenyl)pyruvate) 2e-06 to 4e-05 M, concentration(Sulcotrione) 0 to 4.5e-08 M, Ki(Sulcotrione) 9.8e-09 M
Mus musculus: 4-hydroxyphenylpyruvate dioxygenase (EC 1.13.11.27), Hpd (P49429). Source: Assay, properties and tissue distribution of p-hydroxyphenylpyruvate hydroxylase (PMID 4627454).
  - O2 + 3-(4-Hydroxyphenyl)pyruvate => CO2 + Homogentisate; tissue liver; rate law Michaelis-Menten; pH 7.3, 37 °C; Km(3-(4-Hydroxyphenyl)pyruvate) 5e-05 M, Vmax 8.333e-08 mol s^-1 g^-1
  - 3-(4-Hydroxyphenyl)pyruvate + O2 => CO2 + Homogentisate; tissue liver; rate law Michaelis-Menten; pH 7.5, 37 °C; concentration(3-(4-Hydroxyphenyl)pyruvate) 0.0005 M, Vmax 8.333e-08 mol s^-1 g^-1, Km(O2) 0.0001 M
Rattus norvegicus: 4-hydroxyphenylpyruvate dioxygenase (EC 1.13.11.27), Hpd (P32755). Source: Structural basis for herbicidal inhibitor selectivity revealed by comparison of crystal structures of plant and mammalian 4-hydroxyphenylpyruvate dioxygenases (PMID 15301540).
  - 3-(4-Hydroxyphenyl)pyruvate + O2 => Homogentisate + CO2; recombinant; pH 7.3, 22 °C; concentration(3-(4-Hydroxyphenyl)pyruvate) 0 to 0.0002 M, Km(3-(4-Hydroxyphenyl)pyruvate) 1.3e-05 M
Streptomyces avermitilis: 4-hydroxyphenylpyruvate dioxygenase (EC 1.13.11.27), hpd (Q53586). Source: (4-Hydroxyphenyl)pyruvate dioxygenase from Streptomyces avermitilis: the basis for ordered substrate addition (PMID 12590595).
  - O2 + 3-(4-Hydroxyphenyl)pyruvate => CO2 + Homogentisate; rate law Sequential ordered Bi Bi; recombinant; pH 7, 25 °C; concentration(O2) 3.7e-05 to 0.000254 M, kcat/Km(3-(4-Hydroxyphenyl)pyruvate) 2.54e+05 ± 7e+04 M^-1 s^-1, Km(3-(4-Hydroxyphenyl)pyruvate) 2.7e-05 ± 6e-06 M, Km(O2) 6.9e-05 ± 1.9e-05 M, concentration(3-(4-Hydroxyphenyl)pyruvate) 6e-06 to 0.000818 M, concentration(unknown compound) 2e-07 M, kcat 6.8 ± 0.6 s^-1, kcat/Km(O2) 9.8e+04 ± 2.1e+04 M^-1 s^-1
  - 3-(4-Hydroxyphenyl)pyruvate + O2 => CO2 + Homogentisate; rate law Substrate inhibition; recombinant; pH 7, 25 °C; concentration(3-(4-Hydroxyphenyl)pyruvate) 0 to 0.0022 M, concentration(O2) 0.000254 M, Ki(3-(4-Hydroxyphenyl)pyruvate) 0.00028 ± 0.00012 M, concentration(unknown compound) 5e-07 M
  - O2 + 3-(4-Hydroxyphenyl)pyruvate => Homogentisate + CO2; cofactor Fe2+; rate law Substrate inhibition; recombinant; pH 7, 25 °C; concentration(Fe2+) 1e-05 M, concentration(unknown compound) 5e-07 M, Ki(3-(4-Hydroxyphenyl)pyruvate) 0.00132 ± 0.00022 M, concentration(3-(4-Hydroxyphenyl)pyruvate) 0 to 0.0022 M, concentration(O2) 0.000254 M
  - 3-(4-Hydroxyphenyl)pyruvate + O2 => CO2 + Homogentisate; rate law Substrate inhibition; recombinant; pH 7, 25 °C; concentration(O2) 0.000254 M, concentration(3-(4-Hydroxyphenyl)pyruvate) 0 to 0.0022 M, concentration(unknown compound) 5e-07 M, Ki(3-(4-Hydroxyphenyl)pyruvate) 0.00452 ± 0.00099 M